Pathway figure: Glioblastoma vaccine consists of the presentation of glioblastoma-associated antigens, peptides or epitopes (derived from tumor lysate to T cells)
Paper: Glioblastoma Chemoresistance: The Double Play by Microenvironment and Blood-Brain Barrier. Martina Da Ros, et al. Int J Mol Sci. 2018 Oct;19(10):2879. PMC6213072, F3

Caption: Glioblastoma vaccine consists of the presentation of glioblastoma-associated antigens, peptides or epitopes (derived from tumor lysate to T cells). The tumor cells could evade the destruction by CTLs through the increase of immune checkpoint ligands. The use of checkpoint inhibitors could prevent this interaction. The presence on the glioblastoma cell surface of IL-13 and EGFR receptors, which are presented independently of MHC class I, makes it possible to develop modified CAR T cells. Oncolytic viral therapy uses a virus that can activate the immunogenic cancer cell death pathway or kill the tumor cell directly.
